Phxr4: innate immunity interactions
Curated in InnateDB. Organism: Mus musculus.

- Phxr4 interacts with Tal1 (physical association; Phxr4 dna). chromatin immunoprecipitation assay, hematopoietic progenitor cell, hematopoietic cell line, PMID 19346495